2-Hexaprenyl-3-methyl-5-hydroxy-6-methoxy-1,4-benzoquinone (cpd03442) in ModelSEED biochemistry

formula C38H55O4, charge -1, mass 575.0; SMILES COC1=C([O-])C(=O)C(C)=C(C/C=C(\C)CC/C=C(\C)CC/C=C(\C)CC/C=C(\C)CC/C=C(\C)CCC=C(C)C)C1=O; InChIKey YPBJTTYNKXYYKL-HGJBZHBGSA-M

KEGG C05805; BiGG 2hpmhmbq

Formed in:
- NADPH + O2 + 2-Hexaprenyl-3-methyl-6-methoxy-1,4-benzoquinone => H2O + NADP + 2-Hexaprenyl-3-methyl-5-hydroxy-6-methoxy-1,4-benzoquinone (rxn03392, EC 1.14.13.-)
- S-Adenosyl-homocysteine + Q <=> S-Adenosyl-L-methionine + 2-Hexaprenyl-3-methyl-5-hydroxy-6-methoxy-1,4-benzoquinone (rxn06113, EC 2.1.1.114)
- 0.5 O2 + 2-Hexaprenyl-3-methyl-6-methoxy-1,4-benzoquinone => H+ + 2-Hexaprenyl-3-methyl-5-hydroxy-6-methoxy-1,4-benzoquinone (rxn13187)
Consumed in:
- S-Adenosyl-L-methionine + 2-Hexaprenyl-3-methyl-5-hydroxy-6-methoxy-1,4-benzoquinone <=> S-Adenosyl-homocysteine + Ubiquinone-6 (rxn13186, EC 2.1.1.114)
- H2O + NADP + 2-Hexaprenyl-3-methyl-5-hydroxy-6-methoxy-1,4-benzoquinone => NADPH + O2 + ADP + 2-Hexaprenyl-3-methyl-6-methoxy-1,4-benzoquinone (rxn31690, EC 1.14.13.-)